Organism: Chrysosporium merdarium ATCC 74009
Core enzymes: NR-PKS

Genes, in cluster order
- spoP (QNT61260.1): polyketide synthase SpoP
- spoB (QNT61261.1): metallo-beta-lactamase-like thioesterase SpoB
- spoR (QNT61262.1): transcription factor SpoR
- spoF (QNT61263.1): fasciclin-like protein SpoF
- spoL (QNT61264.1): laccase SpoL
- spoM (QNT61265.1): methyltransferase SpoM

References: PMID 32227858, doi:10.1021/acschembio.0c00025

The cluster makes sporandol (FunBGCs FBGC00580).